Mechanisms of the SLIT/ROBO pathway as an oncogene in cancer
Targeting the SLIT/ROBO pathway in tumor progression: molecular mechanisms and therapeutic perspectives. Zhengdong Jiang, et al. Ther Adv Med Oncol. 2019;11:1758835919855238. PMC6557020, Figure 2

Mechanisms of the SLIT/ROBO pathway as an oncogene in cancer. The SLIT2/ROBO1 signal upregulates MMP-2 and MMP-9, thus promotes cell migration and invasion. SLIT2/ROBO1 signal recruits a ubiquitin ligase Hakai for E-cadherin ubiquitination and lysosomal degradation and thus promotes the epithelial–mesenchymal transition (EMT). The monoclonal antibody R5, which can interrupt the SLIT2/ROBO1 pathway, causes significantly suppressed cell growth and proliferation. ROBO3 promotes cancer cell growth, invasion and metastasis, which is associated with activated Wnt pathway components, β-catenin and GSK-3β, and other markers indicating the EMT, and miR-383 functions as a suppressor of ROBO3.

Text mining of the figure suggests these Homo sapiens genes: SLIT2, MIR29A, GSK3B, CTNNB1, ROBO3, ROBO2
